Curated chemical-gene interactions, Comparative Toxicogenomics Database
Organism: Oryziinae

The compound binds to protein:
- ESR1, ESR2 (PMID 19913605)

Compound: Estradiol (MeSH D004958)
